Participants:
- 3-oxobutanoyl-[ACP]: GENERIC:9625; reactive part O-(S-3-oxobutanoylpantetheine-4'-phosphoryl)-L-serine residue (CHEBI:78450)
- acetyl-[ACP]: GENERIC:9621; reactive part O-(S-acetylpantetheine-4'-phosphoryl)-L-serine residue (CHEBI:78446)
- H2O [water]: CHEBI:15377; formula H2O, charge 0; SMILES O
- (3S)-hydroxy-3-methylglutaryl-[ACP]: GENERIC:13408; reactive part O-(S-3S-hydroxy-3-methylglutarylpantetheine-4'-phosphoryl)-L-serine residue (CHEBI:136897)
- holo-[ACP]: GENERIC:9685; reactive part O-(pantetheine-4'-phosphoryl)-L-serine residue (CHEBI:64479)
- H(+) [hydron]: CHEBI:15378; formula H, charge 1; SMILES [H+]
Reaction SMILES (left to right): *N[C@@H](COP(=O)([O-])OCC(C)(C)[C@@H](O)C(=O)NCCC(=O)NCCSC(=O)CC(C)=O)C(*)=O.*N[C@@H](COP(=O)([O-])OCC(C)(C)[C@@H](O)C(=O)NCCC(=O)NCCSC(C)=O)C(*)=O.[H]O[H]>>*N[C@@H](COP(=O)([O-])OCC(C)(C)[C@@H](O)C(=O)NCCC(=O)NCCSC(=O)C[C@@](C)(O)CC(=O)[O-])C(*)=O.*N[C@@H](COP(=O)([O-])OCC(C)(C)[C@@H](O)C(=O)NCCC(=O)NCCS)C(*)=O.[H+]
Status: approved, chemically balanced.

Enzymes curated in Swiss-Prot (1 proteins, 1 organisms):
- Bacillus subtilis (strain 168): pksG, Polyketide biosynthesis 3-hydroxy-3-methylglutaryl-ACP synthase PksG (P40830; experimental; PMID:16757561)

Literature: PMID:16757561, PMID:27573844, PMID:21035732

These participants make up RHEA:52936: 3-oxobutanoyl-[ACP] + acetyl-[ACP] + H2O = (3S)-hydroxy-3-methylglutaryl-[ACP] + holo-[ACP] + H(+)
Specific form of: a 3-oxoacyl-[ACP] + acetyl-[ACP] + H2O = a 3-carboxymethyl-3-hydroxy-acyl-[ACP] + holo-[ACP] + H(+) (RHEA:78795)
